A biosynthetic gene cluster
Organism: Aspergillus oryzae RIB40 (NCBI taxon 510516)
Biosynthetic class: other
Locus: BA000053.1, positions 4368535-4374670
Annotation: completeness unknown, quality questionable.

Genes, in cluster order
- AO090113000136 (BAE63185.1; 428 aa, - strand)
- AO090113000137 (BAE63186.1; 555 aa, + strand)
- AO090113000138 (BAE63187.1; 564 aa, + strand). predicted role: transport

References: PMID 20849972, PMID 21514215, doi:10.1016/j.jbiosc.2011.03.010, doi:10.2174/1871520618666180402141714, doi:10.3389/fpls.2022.845698, doi:10.1177/1082013218793075

This cluster makes kojic acid (MIBiG BGC0002195).

Compounds
- kojic acid: SMILES O=C1C=C(CO)OC=C1O; bioactivity: cytotoxic at 11.26 micromolar, antifungal at 5.0 milimolar, antibacterial at 10.0 milimolar; database ids pubchem:3840, chemspider:3708, npatlas:NPA028615